2alpha-hydroxy-ent-isokaurene (cpd32071) in ModelSEED biochemistry

formula C20H32O, charge 0, mass 288.472; SMILES CC1=C[C@@]23CC[C@@H]4C(C)(C)C[C@H](O)C[C@@]4(C)[C@@H]2CC[C@@H]1C3; InChIKey KMRGROLDAASNIW-UELOQWINSA-N

Synonyms: (2S,4aR,6aS,9R,11aS,11bR)-4,4,8,11b-tetramethyl-1,2,3,4,4a,5,6,9,10,11,11a,11b-dodecahydro-6a,9-methanocyclohepta[a]naphthalen-2-ol; 5beta,8alpha,9beta,10alpha,13alpha-kaur-15-en-2alpha-ol; ent-2beta-hydroxyisokaurene; ent-isokauren-2beta-ol

MetaCyc CPD-20323; ChEBI 140188

Formed in:
- O2 + Reduced flavin + ent-Isokaurene <=> H2O + H+ + Flavin + 2alpha-hydroxy-ent-isokaurene (rxn46841)
- O2 + ent-Isokaurene + reduced [NADPH--hemoprotein reductase] <=> H2O + H+ + 2alpha-hydroxy-ent-isokaurene + oxidized [NADPH--hemoprotein reductase] (rxn50039)
Consumed in:
- O2 + Reduced flavin + 2alpha-hydroxy-ent-isokaurene <=> H2O + H+ + Flavin + ent-isokaurene-2beta,3beta-diol (rxn47680)
- O2 + 2alpha-hydroxy-ent-isokaurene + reduced [NADPH--hemoprotein reductase] <=> H2O + H+ + ent-isokaurene-2beta,3beta-diol + oxidized [NADPH--hemoprotein reductase] (rxn54079)